# The Uncharacterized Prokaryotic Membrane Protein (UPMP) Family (TC 9.B.395)

Transporter Classification Database family. Class 9: Incompletely Characterized Transport Systems; subclass 9.B: Putative transport proteins.

The Uncharacterized Prokaryotic Membrane Protein (UPMP) Family

Members of the UPMP family are integral membrane proteins with 6 or 7 TMSs in a 5+ 1 or 6 + 1 topology, where the N-terminal TMSs are present in a cluster, followed by a hydrophilic region and then a C-terminal TMS. Most protein homologs in the NCBI database are referred to as "hypothetical proteins".